# EGF Signalling Pathway (SMP0063810, PW064815)

Organism: Homo sapiens
Category: Protein Pathway / Growth Factor; Gene Regulatory; Kinase Signaling; Cellular Response

## Steps
1. Guanosine triphosphate => Guanosine 3',5'-bis(diphosphate); in Cytoplasm
2. phosphatidylinositol 4,5-diphosphate => Inositol 1,4,5-trisphosphate; in Cytoplasm
3. phosphatidylinositol 4,5-diphosphate => 1,2-diacylglycerol; in Cytoplasm

## Regulation
Mitogen-activated protein kinase 8 (MAPK8) without Magnesium activates (+) FOS,JUN Complex (FOS, JUN)
Signal transducer and activator of transcription 3 (STAT3) activates (+) STATs (STAT6, STAT3, STAT1, STAT2)
Casein kinase II subunit alpha (CSNK2A1) activates (+) Serum response factor (SRF)
ETS domain-containing protein Elk_1 activates (+) FOS,JUN Complex (FOS, JUN)
Ras GTPase-activating protein 1 (RASA1) activates (+) GTPase HRas (HRAS) with GDP, Phosphate
Epidermal growth factor receptor (EGFR) activates (+) SHC-transforming protein 1 (SHC1)
Epidermal growth factor receptor (EGFR) activates (+) Ras GTPase-activating protein 1 (RASA1)
Epidermal growth factor receptor (EGFR) activates (+) Son of sevenless homolog 1 (SOS1)
Son of sevenless homolog 1 (SOS1) activates (+) Guanosine triphosphate
pro-epidermal growth factor activates (+) Epidermal growth factor receptor (EGFR)
Inositol 1,4,5-trisphosphate activates (+) Calcium
1,2-diacylglycerol activates (+) Protein kinase C complex (PRKCB, PRKCA)
1-phosphatidylinositol 4,5-bisphosphate phosphodiesterase gamma_1 activates (+) phosphatidylinositol 4,5-diphosphate
Mitogen-activated protein kinase 3 (MAPK3) activates (+) ETS domain-containing protein Elk_1
Protein kinase C complex (PRKCB, PRKCA) activates (+) ETS domain-containing protein Elk_1
Tyrosine-protein kinase JAK1 (JAK1) activates (+) Signal transducer and activator of transcription 1-alpha/beta (STAT1)
Epidermal growth factor receptor (EGFR) activates (+) Tyrosine-protein kinase JAK1 (JAK1)
Tyrosine-protein kinase JAK1 (JAK1) activates (+) Signal transducer and activator of transcription 3 (STAT3)
GTPase HRas with GTP activates (+) GTPase HRas with GDP, Phosphate
GTPase HRas (HRAS) with GTP activates (+) Mitogen-activated protein kinase kinase kinase 1 (MAP3K1) without Magnesium
GTPase HRas (HRAS) with GTP activates (+) RAF proto-oncogene serine/threonine-protein kinase (RAF1) without zinc
Mitogen-activated protein kinase kinase kinase 1 (MAP3K1) without Magnesium activates (+) Dual specificity mitogen-activated protein kinase kinase 1 (MAP2K1)
RAF proto-oncogene serine/threonine-protein kinase (RAF1) without zinc activates (+) Dual specificity mitogen-activated protein kinase kinase 1 (MAP2K1)
Dual specificity mitogen-activated protein kinase kinase 1 (MAP2K1) activates (+) Mitogen-activated protein kinase 3 (MAPK3)
Dual specificity mitogen-activated protein kinase kinase 4 (MAP2K4) activates (+) Mitogen-activated protein kinase 8 (MAPK8) without Magnesium
Mitogen-activated protein kinase kinase kinase 1 (MAP3K1) without Magnesium activates (+) Dual specificity mitogen-activated protein kinase kinase 4 (MAP2K4)
Epidermal growth factor receptor (EGFR) activates (+) Growth factor receptor-bound protein 2 (GRB2)

## Proteins
Serum response factor (SRF, P11831); Protein kinase C alpha type (PRKCA, P17252); Casein kinase II subunit alpha (CSNK2A1, P68400); Tyrosine-protein kinase JAK1 (JAK1, P23458); Growth factor receptor-bound protein 2 (GRB2, P62993); Epidermal growth factor receptor (EGFR, P00533); Proto-oncogene c-Fos (FOS, P01100); 1-phosphatidylinositol 4,5-bisphosphate phosphodiesterase gamma-1 (PLCG1, P19174); GTPase HRas (HRAS, P01112); Son of sevenless homolog 1 (SOS1, Q07889); Signal transducer and activator of transcription 6 (STAT6, P42226); Pro-epidermal growth factor (EGF, P01133); Protein kinase C beta type (PRKCB, P05771); Dual specificity mitogen-activated protein kinase kinase 4 (MAP2K4, P45985); ETS domain-containing protein Elk-1 (ELK1, P19419); Mitogen-activated protein kinase kinase kinase 1 (MAP3K1, Q13233); Dual specificity mitogen-activated protein kinase kinase 1 (MAP2K1, Q02750); Mitogen-activated protein kinase 3 (MAPK3, P27361); Ras GTPase-activating protein 1 (RASA1, P20936); Signal transducer and activator of transcription 3 (STAT3, P40763); SHC-transforming protein 1 (SHC1, P29353); RAF proto-oncogene serine/threonine-protein kinase (RAF1, P04049); Signal transducer and activator of transcription 1-alpha/beta (STAT1, P42224); Signal transducer and activator of transcription 2 (STAT2, P52630); Mitogen-activated protein kinase 8 (MAPK8, P45983); Transcription factor AP-1 (JUN, P05412)

## Metabolites
1,2-diacylglycerol; Calcium; Guanosine 3',5'-bis(diphosphate); Guanosine triphosphate; Inositol 1,4,5-trisphosphate; phosphatidylinositol 4,5-diphosphate

## Description
Epidermal growth factor (EGF) is a potent polypeptide mitogen that initiates its biological activity by interacting with the cell surface. The E G F receptors are both transmembrane proteins with cytosolically exposed tyrosine specific protein kinases which are stimulated by ligand binding. Current data strongly suggests that these kinases are causally linked to many if not all of the biological activities of the EGF receptors. Transmembrane signalling is the result of a composite of ligand-receptor interactions in the endosome (stimulation) and modifications of the primary or quaternary structure of the receptor (activation).

## References
PMID 16729045, PMID 2789514, PMID 17671655, PMID 12620237, PMID 9103388, PMID 11161793, PMID 3138233, PMID 2167438, PMID 11780052, PMID 15489334, PMID 2336401